Curated chemical-gene interactions, Comparative Toxicogenomics Database (part 1 of 2)
Organism: Mus musculus

The compound results in increased expression of mRNA:
- Cebpa, Cebpb, Cebpd, Fasn, Lpl, Mgll, Pnpla2, Pparg, Rxra (PMID 28163246)
- Cat, Gpx1, Gsta1, Ldlr, Sod1, Sod2, Star, Tspo (PMID 26049154)
- Igf1r, Igf2, Igf2r, Insr, Irs1 (PMID 29316351)
- Mlxip, Nr1h4, Slc12a2, Slc26a6, Srebf1 (PMID 36563926)
- Cd14, Cd163, Cspg5 (PMID 35752650)

The compound results in decreased expression of mRNA:
- Cldn5, Ctla4, F11r, Map2, Mrc1, Nes, Ocln, Ptgds, Sox2, Tjp1, Tubb3 (PMID 35752650)
- Cyp11a1, Cyp17a1, Hsd17b13, Hsd3b1, Scarb1 (PMID 26049154)
- Gsta1, Ldlr, Star, Tspo (PMID 26183808)
- Fgf15, Nr0b2, Slc10a2 (PMID 36563926)
- Abca1, Abcg1 (PMID 31724879)
- Runx2, Sp7 (PMID 30561715)

The compound results in increased expression of protein:
- Bax, Cycs, H2ax (PMID 37149271)
- Cat (PMID 26049154)
- Plin1 (PMID 25062436)

The compound results in decreased activity of protein:
- Ces1c, Ces1e, Ces1f, Ces1g, Ces2a (PMID 24597639)

The compound affects the expression of mRNA:
- Cftr, Cyp7a1 (PMID 36563926)
- Igf1, Irs2 (PMID 29316351)
- Sox9 (PMID 30561715)

The compound results in increased activity of protein:
- Casp3, Casp9 (PMID 37149271)
- Cat (PMID 26183808)

The compound results in decreased expression of protein:
- Bcl2 (PMID 37149271)
- Igf1 (PMID 29316351)

Interactions in context:
- [tris(1,3-dichloro-2-propyl)phosphate co-treated with Tritolyl Phosphates co-treated with the compound] results in increased expression of ABCB11 mRNA (PMID 32360330)
- [the compound co-treated with Dexamethasone co-treated with 1-Methyl-3-isobutylxanthine co-treated with INS1 protein] results in increased expression of ADIPOQ mRNA (PMID 34323617)
- [the compound co-treated with Dexamethasone co-treated with 1-Methyl-3-isobutylxanthine co-treated with INS1 protein] results in increased secretion of ADIPOQ protein (PMID 34323617)
- [tris(2-butoxyethyl) phosphate co-treated with IMOL S-140 co-treated with tri-(2-chloroisopropyl)phosphate co-treated with tris(1,3-dichloro-2-propyl)phosphate co-treated with the compound co-treated with santicizer 148 co-treated with tris(chloroethyl)phosphate co-treated with 2-ethylhexyldiphenylphosphate co-treated with tributyl phosphate] results in decreased expression of ADM mRNA (PMID 33367866)
- [tris(2-butoxyethyl) phosphate co-treated with IMOL S-140 co-treated with tri-(2-chloroisopropyl)phosphate co-treated with tris(1,3-dichloro-2-propyl)phosphate co-treated with the compound co-treated with santicizer 148 co-treated with tris(chloroethyl)phosphate co-treated with 2-ethylhexyldiphenylphosphate co-treated with tributyl phosphate] results in increased expression of ADM2 mRNA (PMID 33367866)
- [tris(1,3-dichloro-2-propyl)phosphate co-treated with the compound co-treated with Tritolyl Phosphates] results in increased expression of AGRP mRNA (PMID 29112739, 33280148)
- [tris(1,3-dichloro-2-propyl)phosphate co-treated with Tritolyl Phosphates co-treated with the compound] results in increased expression of AGRP mRNA (PMID 32360330)
- [tris(2-butoxyethyl) phosphate co-treated with IMOL S-140 co-treated with tri-(2-chloroisopropyl)phosphate co-treated with tris(1,3-dichloro-2-propyl)phosphate co-treated with the compound co-treated with santicizer 148 co-treated with tris(chloroethyl)phosphate co-treated with 2-ethylhexyldiphenylphosphate co-treated with tributyl phosphate] results in decreased expression of APLNR mRNA (PMID 33367866)
- APOE protein affects the susceptibility to the compound (PMID 31724879)
- [tris(2-butoxyethyl) phosphate co-treated with IMOL S-140 co-treated with tri-(2-chloroisopropyl)phosphate co-treated with tris(1,3-dichloro-2-propyl)phosphate co-treated with the compound co-treated with santicizer 148 co-treated with tris(chloroethyl)phosphate co-treated with 2-ethylhexyldiphenylphosphate co-treated with tributyl phosphate] results in increased expression of ASNS mRNA (PMID 33367866)
- [tris(2-butoxyethyl) phosphate co-treated with IMOL S-140 co-treated with tri-(2-chloroisopropyl)phosphate co-treated with tris(1,3-dichloro-2-propyl)phosphate co-treated with the compound co-treated with santicizer 148 co-treated with tris(chloroethyl)phosphate co-treated with 2-ethylhexyldiphenylphosphate co-treated with tributyl phosphate] results in increased expression of ATF4 mRNA (PMID 33367866)
- [tris(2-butoxyethyl) phosphate co-treated with IMOL S-140 co-treated with tri-(2-chloroisopropyl)phosphate co-treated with tris(1,3-dichloro-2-propyl)phosphate co-treated with the compound co-treated with santicizer 148 co-treated with tris(chloroethyl)phosphate co-treated with 2-ethylhexyldiphenylphosphate co-treated with tributyl phosphate] results in decreased expression of C3AR1 mRNA (PMID 33367866)
- ESR1 gene mutant form inhibits the reaction [[tris(1,3-dichloro-2-propyl)phosphate co-treated with the compound co-treated with Tritolyl Phosphates] results in increased expression of CACNA1G mRNA] (PMID 29112739)
- [tris(1,3-dichloro-2-propyl)phosphate co-treated with the compound co-treated with Tritolyl Phosphates] results in increased expression of CACNA1G mRNA (PMID 29112739)
- ESR1 gene mutant form inhibits the reaction [[tris(1,3-dichloro-2-propyl)phosphate co-treated with the compound co-treated with Tritolyl Phosphates] results in increased expression of CACNA1H mRNA] (PMID 29112739)
- [tris(1,3-dichloro-2-propyl)phosphate co-treated with the compound co-treated with Tritolyl Phosphates] results in increased expression of CACNA1H mRNA (PMID 29112739)
- ESR1 gene mutant form inhibits the reaction [[tris(1,3-dichloro-2-propyl)phosphate co-treated with the compound co-treated with Tritolyl Phosphates] results in increased expression of CACNA1I mRNA] (PMID 29112739)
- [tris(1,3-dichloro-2-propyl)phosphate co-treated with the compound co-treated with Tritolyl Phosphates] results in increased expression of CACNA1I mRNA (PMID 29112739)
- ESR1 gene mutant form inhibits the reaction [[tris(1,3-dichloro-2-propyl)phosphate co-treated with the compound co-treated with Tritolyl Phosphates] results in decreased expression of CARTPT mRNA] (PMID 29112739)
- [tris(1,3-dichloro-2-propyl)phosphate co-treated with the compound co-treated with Tritolyl Phosphates] results in decreased expression of CARTPT mRNA (PMID 29112739)
- ESR1 gene mutant form inhibits the reaction [[tris(1,3-dichloro-2-propyl)phosphate co-treated with the compound co-treated with Tritolyl Phosphates] results in decreased expression of CD36 mRNA] (PMID 29112739)
- [tris(1,3-dichloro-2-propyl)phosphate co-treated with the compound co-treated with Tritolyl Phosphates] results in decreased expression of CD36 mRNA (PMID 29112739)
- [tris(2-butoxyethyl) phosphate co-treated with IMOL S-140 co-treated with tri-(2-chloroisopropyl)phosphate co-treated with tris(1,3-dichloro-2-propyl)phosphate co-treated with the compound co-treated with santicizer 148 co-treated with tris(chloroethyl)phosphate co-treated with 2-ethylhexyldiphenylphosphate co-treated with tributyl phosphate] results in decreased expression of CDH5 mRNA (PMID 33367866)
- the compound binds to and results in decreased activity of CES1C protein (PMID 24597639)
- the compound binds to and results in decreased activity of CES1E protein (PMID 24597639)
- the compound binds to and results in decreased activity of CES1F protein (PMID 24597639)
- the compound binds to and results in decreased activity of CES1G protein (PMID 24597639)
- the compound binds to and results in decreased activity of CES2A protein (PMID 24597639)
- [the compound co-treated with Dexamethasone co-treated with 1-Methyl-3-isobutylxanthine co-treated with INS1 protein] results in increased expression of CIDEC mRNA (PMID 34323617)
- [tris(2-butoxyethyl) phosphate co-treated with IMOL S-140 co-treated with tri-(2-chloroisopropyl)phosphate co-treated with tris(1,3-dichloro-2-propyl)phosphate co-treated with the compound co-treated with santicizer 148 co-treated with tris(chloroethyl)phosphate co-treated with 2-ethylhexyldiphenylphosphate co-treated with tributyl phosphate] results in decreased expression of COL10A1 mRNA (PMID 33367866)
- [tris(2-butoxyethyl) phosphate co-treated with IMOL S-140 co-treated with tri-(2-chloroisopropyl)phosphate co-treated with tris(1,3-dichloro-2-propyl)phosphate co-treated with the compound co-treated with santicizer 148 co-treated with tris(chloroethyl)phosphate co-treated with 2-ethylhexyldiphenylphosphate co-treated with tributyl phosphate] results in decreased expression of COL13A1 mRNA (PMID 33367866)
- [tris(2-butoxyethyl) phosphate co-treated with IMOL S-140 co-treated with tri-(2-chloroisopropyl)phosphate co-treated with tris(1,3-dichloro-2-propyl)phosphate co-treated with the compound co-treated with santicizer 148 co-treated with tris(chloroethyl)phosphate co-treated with 2-ethylhexyldiphenylphosphate co-treated with tributyl phosphate] results in decreased expression of COL24A1 mRNA (PMID 33367866)
- [tris(2-butoxyethyl) phosphate co-treated with IMOL S-140 co-treated with tri-(2-chloroisopropyl)phosphate co-treated with tris(1,3-dichloro-2-propyl)phosphate co-treated with the compound co-treated with santicizer 148 co-treated with tris(chloroethyl)phosphate co-treated with 2-ethylhexyldiphenylphosphate co-treated with tributyl phosphate] results in decreased expression of CSF1R mRNA (PMID 33367866)
- [tris(2-butoxyethyl) phosphate co-treated with IMOL S-140 co-treated with tri-(2-chloroisopropyl)phosphate co-treated with tris(1,3-dichloro-2-propyl)phosphate co-treated with the compound co-treated with santicizer 148 co-treated with tris(chloroethyl)phosphate co-treated with 2-ethylhexyldiphenylphosphate co-treated with tributyl phosphate] results in increased expression of CTH mRNA (PMID 33367866)
- [tris(1,3-dichloro-2-propyl)phosphate co-treated with the compound co-treated with Tritolyl Phosphates] results in increased expression of CYP2B10 mRNA (PMID 29112739)
- [tris(1,3-dichloro-2-propyl)phosphate co-treated with Tritolyl Phosphates co-treated with the compound] results in increased expression of CYP2B10 mRNA (PMID 32360330)
- [tris(1,3-dichloro-2-propyl)phosphate co-treated with the compound co-treated with Tritolyl Phosphates] results in increased expression of CYP3A11 mRNA (PMID 29112739)
- ESR1 gene mutant form inhibits the reaction [[tris(1,3-dichloro-2-propyl)phosphate co-treated with the compound co-treated with Tritolyl Phosphates] results in decreased expression of CYP4A10 mRNA] (PMID 29112739)
- [tris(1,3-dichloro-2-propyl)phosphate co-treated with the compound co-treated with Tritolyl Phosphates] results in decreased expression of CYP4A10 mRNA (PMID 29112739)
- [tris(2-butoxyethyl) phosphate co-treated with IMOL S-140 co-treated with tri-(2-chloroisopropyl)phosphate co-treated with tris(1,3-dichloro-2-propyl)phosphate co-treated with the compound co-treated with santicizer 148 co-treated with tris(chloroethyl)phosphate co-treated with 2-ethylhexyldiphenylphosphate co-treated with tributyl phosphate] results in increased expression of DDIT3 mRNA (PMID 33367866)
- [tris(1,3-dichloro-2-propyl)phosphate co-treated with Tritolyl Phosphates co-treated with the compound] affects the expression of DGAT2 mRNA (PMID 32360330)
- [the compound co-treated with Dexamethasone co-treated with 1-Methyl-3-isobutylxanthine co-treated with INS1 protein] results in increased expression of ELOVL3 mRNA (PMID 34323617)
- ESR1 gene mutant form inhibits the reaction [[tris(1,3-dichloro-2-propyl)phosphate co-treated with the compound co-treated with Tritolyl Phosphates] results in decreased expression of and results in decreased secretion of INS1 protein] (PMID 29112739)
- ESR1 gene mutant form inhibits the reaction [[tris(1,3-dichloro-2-propyl)phosphate co-treated with the compound co-treated with Tritolyl Phosphates] results in decreased expression of and results in decreased secretion of LEP protein] (PMID 29112739)
- ESR1 gene mutant form inhibits the reaction [[tris(1,3-dichloro-2-propyl)phosphate co-treated with the compound co-treated with Tritolyl Phosphates] results in decreased expression of GHSR mRNA] (PMID 29112739)
- ESR1 gene mutant form inhibits the reaction [[tris(1,3-dichloro-2-propyl)phosphate co-treated with the compound co-treated with Tritolyl Phosphates] results in decreased expression of NPY mRNA] (PMID 29112739)
- ESR1 gene mutant form inhibits the reaction [[tris(1,3-dichloro-2-propyl)phosphate co-treated with the compound co-treated with Tritolyl Phosphates] results in decreased expression of NR0B2 mRNA] (PMID 29112739)
- ESR1 gene mutant form inhibits the reaction [[tris(1,3-dichloro-2-propyl)phosphate co-treated with the compound co-treated with Tritolyl Phosphates] results in increased expression of GHSR mRNA] (PMID 29112739)
- ESR1 gene mutant form inhibits the reaction [[tris(1,3-dichloro-2-propyl)phosphate co-treated with the compound co-treated with Tritolyl Phosphates] results in increased expression of INSR mRNA] (PMID 29112739)
- ESR1 gene mutant form inhibits the reaction [[tris(1,3-dichloro-2-propyl)phosphate co-treated with the compound co-treated with Tritolyl Phosphates] results in increased expression of KCNQ2 mRNA] (PMID 29112739)
- ESR1 gene mutant form inhibits the reaction [[tris(1,3-dichloro-2-propyl)phosphate co-treated with the compound co-treated with Tritolyl Phosphates] results in increased expression of KCNQ3 mRNA] (PMID 29112739)
- ESR1 gene mutant form inhibits the reaction [[tris(1,3-dichloro-2-propyl)phosphate co-treated with the compound co-treated with Tritolyl Phosphates] results in increased expression of KCNQ5 mRNA] (PMID 29112739)
- ESR1 gene mutant form inhibits the reaction [[tris(1,3-dichloro-2-propyl)phosphate co-treated with the compound co-treated with Tritolyl Phosphates] results in increased expression of KISS1 mRNA] (PMID 29112739)
- ESR1 gene mutant form inhibits the reaction [[tris(1,3-dichloro-2-propyl)phosphate co-treated with the compound co-treated with Tritolyl Phosphates] results in increased expression of LEPR mRNA] (PMID 29112739)
- ESR1 gene mutant form inhibits the reaction [[tris(1,3-dichloro-2-propyl)phosphate co-treated with the compound co-treated with Tritolyl Phosphates] results in increased expression of TRPC5 mRNA] (PMID 29112739)
- ESR1 gene mutant form results in decreased susceptibility to [tris(1,3-dichloro-2-propyl)phosphate co-treated with the compound co-treated with Tritolyl Phosphates] (PMID 29112739)
- [tris(1,3-dichloro-2-propyl)phosphate co-treated with the compound co-treated with Tritolyl Phosphates] results in decreased expression of ESR1 mRNA (PMID 29112739)
- [tris(1,3-dichloro-2-propyl)phosphate co-treated with Tritolyl Phosphates co-treated with the compound] results in increased expression of ESR1 mRNA (PMID 32360330)
- [Ascorbic Acid co-treated with beta-glycerophosphoric acid co-treated with Dexamethasone co-treated with INS1 protein co-treated with the compound] results in increased expression of FABP4 mRNA (PMID 25062436)
- [the compound co-treated with Dexamethasone co-treated with 1-Methyl-3-isobutylxanthine co-treated with INS1 protein] results in increased expression of FABP4 mRNA (PMID 34323617)
- [tris(1,3-dichloro-2-propyl)phosphate co-treated with Tritolyl Phosphates co-treated with the compound] results in decreased expression of FASN mRNA (PMID 32360330)
- [tris(2-butoxyethyl) phosphate co-treated with IMOL S-140 co-treated with tri-(2-chloroisopropyl)phosphate co-treated with tris(1,3-dichloro-2-propyl)phosphate co-treated with the compound co-treated with santicizer 148 co-treated with tris(chloroethyl)phosphate co-treated with 2-ethylhexyldiphenylphosphate co-treated with tributyl phosphate] results in increased expression of FGF21 mRNA (PMID 33367866)
- [tris(2-butoxyethyl) phosphate co-treated with IMOL S-140 co-treated with tri-(2-chloroisopropyl)phosphate co-treated with tris(1,3-dichloro-2-propyl)phosphate co-treated with the compound co-treated with santicizer 148 co-treated with tris(chloroethyl)phosphate co-treated with 2-ethylhexyldiphenylphosphate co-treated with tributyl phosphate] results in increased expression of FLCN mRNA (PMID 33367866)
- [tris(1,3-dichloro-2-propyl)phosphate co-treated with Tritolyl Phosphates co-treated with the compound] results in increased expression of FOXO1 mRNA (PMID 32360330)
- [tris(1,3-dichloro-2-propyl)phosphate co-treated with Tritolyl Phosphates co-treated with the compound] results in decreased expression of G6PC1 mRNA (PMID 32360330)
- [tris(2-butoxyethyl) phosphate co-treated with IMOL S-140 co-treated with tri-(2-chloroisopropyl)phosphate co-treated with tris(1,3-dichloro-2-propyl)phosphate co-treated with the compound co-treated with santicizer 148 co-treated with tris(chloroethyl)phosphate co-treated with 2-ethylhexyldiphenylphosphate co-treated with tributyl phosphate] results in increased expression of GDF15 mRNA (PMID 33367866)
- [tris(1,3-dichloro-2-propyl)phosphate co-treated with the compound co-treated with Tritolyl Phosphates] results in increased expression of and results in increased secretion of GHRL protein (PMID 29112739)
- [tris(1,3-dichloro-2-propyl)phosphate co-treated with the compound co-treated with Tritolyl Phosphates] results in decreased expression of GHSR mRNA (PMID 29112739)
- [tris(1,3-dichloro-2-propyl)phosphate co-treated with the compound co-treated with Tritolyl Phosphates] results in increased expression of GHSR mRNA (PMID 29112739)
- 2-(4-morpholinyl)-8-phenyl-4H-1-benzopyran-4-one inhibits the reaction [the compound promotes the reaction [INS protein results in increased import of Glucose]] (PMID 28163246)
- the compound promotes the reaction [INS protein results in increased import of Glucose] (PMID 28163246)
- [Ascorbic Acid co-treated with beta-glycerophosphoric acid co-treated with Dexamethasone co-treated with INS1 protein co-treated with the compound] results in decreased expression of SP7 mRNA (PMID 25062436)
- [the compound co-treated with Dexamethasone co-treated with 1-Methyl-3-isobutylxanthine co-treated with INS1 protein] results in increased expression of PLIN1 mRNA (PMID 34323617)

Compound: triphenyl phosphate (MeSH C005445)
